Organism: Helicobacter acinonychis (strain Sheeba)

Member: Bifunctional protein FolD, gene folD (Hac_1435), UniProt Q17W13, EC 1.5.1.5, 3.5.4.9
  (6R)-5,10-methylene-5,6,7,8-tetrahydrofolate + NADP(+) = (6R)-5,10-methenyltetrahydrofolate + NADPH [RHEA:22812]
  (6R)-5,10-methenyltetrahydrofolate + H2O = (6R)-10-formyltetrahydrofolate + H(+) [RHEA:23700]
  Evidence for the pathway: by sequence model
Member: Serine hydroxymethyltransferase, gene glyA (Hac_0369), UniProt Q17YS0, EC 2.1.2.1
  (6R)-5,10-methylene-5,6,7,8-tetrahydrofolate + glycine + H2O = (6S)-5,6,7,8-tetrahydrofolate + L-serine [RHEA:15481]
  Cofactors: pyridoxal 5'-phosphate
  Location: Cytoplasm
  Evidence for the pathway: by sequence model

Pathway: tetrahydrofolate interconversion (one-carbon metabolism) in Helicobacter acinonychis (strain Sheeba).
